Organism: Homo sapiens

Components:
- APC2 (Adenomatous polyposis coli protein 2, UniProt O95996)
- CSNK1A1 (Casein kinase I isoform alpha, UniProt P48729)
- GSK3B (Glycogen synthase kinase-3 beta, UniProt P49841), 1 copy
- AXIN2 (Axin-2, UniProt Q9Y2T1), 1 copy

EC: 2.7.11.1, 2.7.11.26
Rhea reactions: RHEA:17989, RHEA:46608
Evidence: biological system reconstruction evidence based on inference from background scientific knowledge used in manual assertion (ECO:0005547)
References: PMID 25200911, PMID 23169527

Complex: Beta-catenin destruction core complex, APC2-AXIN2-GSK3B variant
Complex Portal accession: CPX-440

Phosphorylates cytoplasmic beta-catenin (CTNNB1) by CSNK1A1 and glycogen synthase kinase 3 (GSK3) in the absence of WNT-signalling, thus positively controlling its continuous proteasome-mediated degradation. CSNK1A1 phosphorylates CTNNB1 on Ser-45 and primes successive phosphorylation of Thr-41, Ser-37, and Ser-33 by GSK3. Phosphorylation of CTNNB1 promotes its subsequent ubiquitination which targets the protein for degradation by the proteasome. Without WNT, Axin is also phosphorylated by GSK3, and thereby kept in an active (‘open’) conformation for beta-catenin binding and degradation. Upon WNT stimulation, the ternary WNT-FZ-LRP6 complex is formed and recruits the scaffold protein DVL and the beta-catenin destruction complex. As a result, GSK3 is inhibited, CTNNB1 is not ubiquitinated and accumulates in the nucleus, where it acts as a coactivator for transcription factors of the TCF/LEF family, leading to activation of WNT responsive genes.

Properties: Axin serves as scaffold of this complex and binds directly to all complex components.

Gene Ontology: proteasome-mediated ubiquitin-dependent protein catabolic process (GO:0043161); beta-catenin destruction complex (GO:0030877); protein serine/threonine kinase activity (GO:0004674); beta-catenin binding (GO:0008013)